Chorismate mutase 2 (CM2, UniProt Q9S7H4)

Organism: Arabidopsis thaliana
EC: 5.4.99.5

Reactions catalysed
Chorismate => Prephenate